asperterpenol B biosynthetic gene cluster (FunBGCs FBGC00427)

Organism: Aspergillus calidoustus
Core enzymes: chimeric TS

Genes, in cluster order
- acldAS (ASPCAL09666; CEL06489.1; 762 aa, -): terpene synthase AcldAS
- acldA-P450 (ASPCAL09667; CEL06490.1; 514 aa, -): cytochrome P450 monooxygenase AclA-P450

References: PMID 32910664, doi:10.1021/acs.orglett.0c02748